Curated chemical-gene interactions, Comparative Toxicogenomics Database
Organism: organism not stated

Interactions in context:
- the compound binds to and results in decreased activity of CCKBR protein (PMID 19153190)

Compound: CR 2945 (MeSH C116183)
